Compound: 7,9,9'-tricis-Neurosporene
KEGG compound C19759
Also called: 7,9,9'-tri-cis-Neurosporene

Properties:
Formula: C40H58
Exact mass: 538.4539
Mol weight: 538.89

Reactions:
9,9'-dicis-zeta-Carotene + Quinone <=> 7,9,9'-tricis-Neurosporene + Hydroquinone (R09656, EC 1.3.5.6)
7,9,9'-tricis-Neurosporene + Quinone <=> 7,9,7',9'-tetracis-Lycopene + Hydroquinone (R09658, EC 1.3.5.6)

Pathways:
Carotenoid biosynthesis (map00906)
Metabolic pathways (map01100)
Biosynthesis of secondary metabolites (map01110)

Modules:
Lycopene biosynthesis, geranylgeranyl-PP => lycopene (M00097)

Cross-references:
PubChem: 135626226
KNApSAcK: C00007592
